Relations of Homo sapiens CHTOP in Comparative Toxicogenomics Database, through Pathway Commons
Pathway Commons computed the links between genes from records about chemicals. Many just mean that two genes share a chemical or a treatment in the cited papers.

CHTOP has its expression controlled by FGF2 [PMID 37664457].
CHTOP is affected by 2-palmitoylglycerol [PMID 37199045]; 4,4'-sulfonyldiphenol [PMID 31945527]; Arsenic Trioxide [PMID 25258189]; N(alpha)-methyl-L-tryptophan [PMID 31054353]; Resveratrol [PMID 23557933]; Zinc deficiency [PMID 18593933]; benzo[a]pyrene [PMID 27901495]; bisphenol A [PMID 29275510, 34947998]; carbamazepine [PMID 25979313]; cisplatin [PMID 27392435]; cyclosporin A [PMID 25562108]; diazinon [PMID 22964155]; isobutanol [PMID 29432896]; ivermectin [PMID 32959892]; ribonucleotide; sodium arsenite [PMID 33939924]; valproic acid [PMID 22083351, 23179753, 25979313, 27188386]; vorinostat [PMID 22083351].
CHTOP is in a complex with CAPRIN1.